EC 2.3.1.35: glutamate N-acetyltransferase (BRENDA) (part 2 of 2)
Reaction: N2-Acetyl-L-ornithine + L-glutamate = L-ornithine + N-acetyl-L-glutamate

Mishra, A.; Mamidi, A.S.; Rajmani, R.S.; Ray, A.; Roy, R.; Surolia, A. An allosteric inhibitor of Mycobacterium tuberculosis ArgJ implications to a novel combinatorial therapy (2018), EMBO Mol. Med., 10, e8038 .
Organisms: Mycobacterium tuberculosis, Mycobacterium tuberculosis ATCC 25618, Mycobacterium tuberculosis H37Rv
Protein: argJ (P9WPZ3) [Mycobacterium tuberculosis, Mycobacterium tuberculosis ATCC 25618, Mycobacterium tuberculosis H37Rv]
Natural substrates and products: N2-acetyl-L-ornithine + L-glutamate -> L-ornithine + N-acetyl-L-glutamate [Mycobacterium tuberculosis, Mycobacterium tuberculosis H37Rv, Mycobacterium tuberculosis ATCC 25618]
Inhibitors (-): ethambutol [Mycobacterium tuberculosis]; isoniazid [Mycobacterium tuberculosis]; structure-based inhibitor library screening and identification, overview. Molecular dynamics simulation results decipher a proposed mode of PRK/SRB binding to the allosteric pocket on MtArgJ [Mycobacterium tuberculosis]; pranlukast (i.e. PRK, is an allosteric inhibitor of the arginine biosynthetic enzyme ornithine acetyltransferase (MtArgJ) in Mycobacterium tuberculosis. PRK treatment remarkably abates the survival of free as well as macrophage-internalized Mtb, and shows enhanced efficacy in combination with standard-of-care drugs. Notably, PRK also reduces the 5-lipoxygenase (5-LO) signaling in the infected macrophages, thereby surmounting an enhanced response against intracellular pathogen. Further, treatment with PRK alone or with rifampicin leads to significant decrease in Mtb burden and tubercular granulomas in Mycobacterium tuberculosis-infected mice lungs. The allosteric inhibitor of MtArgJ acts as a dual-edged sword, by targeting the intracellular bacteria as well as the bacterial pro-survival signaling in the host. PRK treatment reduces the infection-associated apoptosis in the host. PRK is highly effective against in vitro and in vivo survival of Mtb and being an FDA-approved drug, it shows a potential for development of advanced combinatorial therapy against tuberculosis. The selectivity and specificity of this inhibitor lies in its ability to allosterically modulate the substrate-binding interface, binding structure, overview. PRK also targets the host macrophage leukotriene signaling to limit the intracellular Mtb growth) [Mycobacterium tuberculosis]; rifampicin [Mycobacterium tuberculosis]; sorafenib (i.e. SRB, shows marked reduction in Mycobacterium tuberculosis survival in combination with standard-of-care anti-TB drugs) [Mycobacterium tuberculosis]
Ki: allosteric inhibition kinetics [Mycobacterium tuberculosis]; 0.139 mM for pranlukast (pH and temperature not specified in the publication, versus 1 mM of N2-acetyl-L-ornithine) [Mycobacterium tuberculosis]; 0.244 mM for sorafenib (pH and temperature not specified in the publication, versus 1 mM of N2-acetyl-L-ornithine) [Mycobacterium tuberculosis]
KM: 0.0918 mM for N2-Acetyl-L-ornithine (pH and temperature not specified in the publication) [Mycobacterium tuberculosis]
Function: evolution (the arginine biosynthesis bifunctional protein ArgJ is cleaved via autoproteolysis into the arginine biosynthesis bifunctional protein ArgJ alpha chain and the arginine biosynthesis bifunctional protein ArgJ beta chain, which include the activities of glutamate N-acetyltransferase (EC 2.3.1.35, i.e. ornithine acetyltransferase, OATase, or ornithine transacetylase) and amino-acid acetyltransferase (EC 2.3.1.1, i.e. N-acetylglutamate synthase or AGSase)) [Mycobacterium tuberculosis]; malfunction (enzyme inhibitor pranlukast (PRK) treatment remarkably abates the survival of free as well as macrophage-internalized Mtb, and shows enhanced efficacy in combination with standard-of-care drugs. Notably, PRK also reduces the 5-lipoxygenase (5-LO) signaling in the infected macrophages, thereby surmounting an enhanced response against intracellular pathogen. Further, treatment with PRK alone or with rifampicin leads to significant decrease in Mycobacterium tuberculosis burden and tubercular granulomas in Mtb-infected mice lungs. PRK-mediated killing of Mycobacterium tuberculosis is rescued upon arginine supplementation) [Mycobacterium tuberculosis]; metabolism (the enzyme is involved in the arginine biosynthetic pathway) [Mycobacterium tuberculosis]; physiological function (ArgJ in Mycobacterium tuberculosis is a monofunctional enzyme as it facilitates the transfer of acetyl group to glutamate exclusively from N-acetyl ornithine) [Mycobacterium tuberculosis]
Post-translational modification: proteolytic modification (enzyme MtArgJ belongs to the N-terminal nucleophile (Ntn) fold class of enzymes, synthesized as a 404-amino acid long protein, which undergoes an autoproteolysis event between the Ala199 and Thr200. This autoproteolysis generates two fragments of approximately equal size (20-21 kDa), which then associate to form a protomeric unit (AB-heterodimer; A2B2 tetramer-dimer of the heterodimer)) [Mycobacterium tuberculosis]
Cloning: gene argJ, DNA and amino acid sequence determination and analysis, recombinant expression of His-tagged enzyme [Mycobacterium tuberculosis]
Purification: recombinant His-tagged enzyme by nickel affinity chromatography [Mycobacterium tuberculosis]
Application: drug development (the enzyme is a target for inhibition in treatment of Mycobacterium tuberculosis infection, e.g. inhibitor pranlukast (PRK) is highly effective against in vitro and in vivo survival of Mycobacterium tuberculosis and being an FDA-approved drug, it shows a potential for development of advanced combinatorial therapy against tuberculosis) [Mycobacterium tuberculosis]
Names used: argJ [Mycobacterium tuberculosis]; glutamate N-acetyltransferase [Mycobacterium tuberculosis]; OATase [Mycobacterium tuberculosis]; ornithine acetyltransferase [Mycobacterium tuberculosis]; ornithine transacetylase [Mycobacterium tuberculosis]

Shu, Q.; Xu, M.; Li, J.; Yang, T.; Zhang, X.; Xu, Z.; Rao, Z. Improved L-ornithine production in Corynebacterium crenatum by introducing an artificial linear transacetylation pathway (2018), J. Ind. Microbiol. Biotechnol., 45, 393-404 .
Organisms: Corynebacterium crenatum, Corynebacterium crenatum SYPA5-5, no activity in Escherichia coli
Protein: argJ (P62058) [Corynebacterium crenatum, Corynebacterium crenatum SYPA5-5]
Natural substrates and products: N2-acetyl-L-ornithine + L-glutamate -> L-ornithine + N-acetyl-L-glutamate [Corynebacterium crenatum, Corynebacterium crenatum SYPA5-5]
Substrates and products: OATase activity is measured using a ninhydrin procedure [Corynebacterium crenatum, Corynebacterium crenatum SYPA5-5]
Function: evolution (the arginine biosynthesis bifunctional protein ArgJ is cleaved via autoproteolysis into the arginine biosynthesis bifunctional protein ArgJ alpha chain and the arginine biosynthesis bifunctional protein ArgJ beta chain, which include the activities of glutamate N-acetyltransferase (EC 2.3.1.35, i.e. ornithine acetyltransferase, OATase, or ornithine transacetylase) and amino-acid acetyltransferase (EC 2.3.1.1, i.e. N-acetylglutamate synthase or AGSase)) [Corynebacterium crenatum]; metabolism (the L-ornithine biosynthetic pathway is cyclic due to L-ornithine acetyltransferase (OATase), which catalyzes the conversion of N-acetyl-L-ornithine and L-glutamate to L-ornithine and N-acetyl-Lglutamate (NAG). NAG kinase (NAGK, encoded by argB, EC 2.7.2.8) then phosphorylates NAG in the second step of the pathway. In addition to OATase and NAGK, argC-encoded N-acetyl-L-glutamate 5-semialdehyde dehydrogenase, and argD-encoded N-acetyl-L-ornithine aminotransferase are critical for the conversion of L-glutamate to L-ornithine. These four genes are generally involved in one of the L-arginine synthesis clusters, named argCJBD in Corynebacterium strains) [Corynebacterium crenatum]; the genes argA from Escherichia coli and argE from Serratia marcescens, encoding the enzymes N-acetyl glutamate synthase and N-acetyl-l-ornithine deacetylase, respectively, are introduced into Corynebacterium crenatum, lacking a functional ArgJ, to mimic the linear pathway of L-ornithine biosynthesis [Corynebacterium crenatum]
Post-translational modification: proteolytic modification (the arginine biosynthesis bifunctional protein ArgJ is cleaved via autoproteolysis into the arginine biosynthesis bifunctional protein ArgJ alpha chain and the arginine biosynthesis bifunctional protein ArgJ beta chain, which include the activities of glutamate N-acetyltransferase (EC 2.3.1.35, i.e. ornithine acetyltransferase, OATase, or ornithine transacetylase) and amino-acid acetyltransferase (EC 2.3.1.1, i.e. N-acetylglutamate synthase or AGSase)) [Corynebacterium crenatum]
Variants: the genes argA from Escherichia coli and argE from Serratia marcescens, encoding the enzymes N-acetyl glutamate synthase and N-acetyl-L-ornithine deacetylase, respectively, are introduced into Corynebacterium crenatum, harboring a mutated argJ-encoded enzyme, to mimic the linear pathway of L-ornithine biosynthesis. Site-directed mutagenesis of argJ and argA is carried out by overlapping PCR using the Corynebacterium crenatum argJ and Escherichia coli strain BL21(DE3) argA gene amplicons as templates. To construct recombinant expression vectors containing pDXW10-argAHY, multi-mutated argAHY is generated using overlapping PCR. The successful introduction of desired mutations is confirmed by DNA sequencing, and the desired sequences ligated into pDXW10 are then transformed into Escherichia coli strain BL21(DE3) for expression. The recombinant plasmids are transformed into Corynebacterium crenatum using the electroporation method [Corynebacterium crenatum]
pH optimum: 7.4 (assay at) [Corynebacterium crenatum]
Temperature optimum: 37 °C (assay at) [Corynebacterium crenatum]
Cloning: gene argJ, recombinant expression of His-tagged enzyme mutant in Escherichia coli strain BL21(DE3), coexpression of exogenous argA from Escherichia coli and argE from Serratia marcescens in Corynebacterium crenatum. The genes EcargAHY and SmargE are inserted in tandem into the pDXW10 plasmid [Corynebacterium crenatum]
Purification: recombinant His-tagged enzyme mutant from Escherichia coli strain BL21(DE3) by nickel affinity chromatography [Corynebacterium crenatum]
Names used: argJ [Corynebacterium crenatum]; CcOATase [Corynebacterium crenatum]; L-ornithine acetyltransferase [Corynebacterium crenatum]; OATase [Corynebacterium crenatum]